ankrd6b (ZFIN:ZDB-GENE-030916-4)
GO-CAM causal activity model. Organism: Danio rerio.

Annotated activities:
- ankrd6b acts causally upstream of or within heart development [PMID 17032765]
- ankrd6b acts causally upstream of or within determination of ventral identity [PMID 12183362]
- ankrd6b acts causally upstream of or within gastrulation with mouth forming second [PMID 12183362]
- ankrd6b acts causally upstream of or within positive regulation of JNK cascade [PMID 12183362]
- ankrd6b acts causally upstream of or within negative regulation of Wnt signaling pathway [PMID 12183362]
- ankrd6b acts causally upstream of or within cell migration involved in gastrulation [PMID 17032765]
- ankrd6b acts causally upstream of or within dorsal/ventral pattern formation [PMID 12183362]
Other statements:
- ankrd6b (contributes to beta-catenin binding) [PMID 12183362]
- ankrd6b (part of beta-catenin destruction complex) [PMID 12183362]